Leucomycin A8
KEGG compound C14061

Properties:
  Formula: C39H63NO15
  Exact mass: 785.4198
  Mol weight: 785.91

Classification:
  Lipids > PK  Polyketides > PK04 Macrolides and lactone polyketides

Cross-references:
  CAS: 18361-50-7
  PubChem: 854299
  ChEBI: 34818
  KNApSAcK: C00018746
  NIKKAJI: J993H
